ZC3H15 (Homo sapiens): relations recorded in Comparative Toxicogenomics Database
Gene-to-gene relations here were derived automatically, often by joining two papers through a shared chemical. They need not mean that one gene acts on the other.

ZC3H15 has its expression controlled by FGF2 [PMID 37664457].
ZC3H15 has its state changed by OGA.
ZC3H15 is affected by 2-methylcholine [PMID 21179406]; Bisphenol B [PMID 34186270]; FR900359 [PMID 37730182]; Gold [PMID 25523186]; N(alpha)-methyl-L-tryptophan [PMID 31054353]; Selenium [PMID 19244175]; Vitamin E [PMID 19244175]; aflatoxin B1 [PMID 27153756]; bisphenol A [PMID 21786754, 25181051, 30903817, 33670352, 34186270, 37567409]; bisphenol F [PMID 34186270]; cadmium dichloride [PMID 18560533]; caffeine [PMID 35688186]; cyclosporin A [PMID 25562108]; dicrotophos [PMID 28302478]; disodium selenite [PMID 18175754]; doxorubicin [PMID 29803840]; enzyme inhibitor [PMID 23301498]; ivermectin [PMID 32959892]; kojic acid [PMID 16595896]; methyl methanesulfonate [PMID 23649840]; methylparaben [PMID 31745603]; perfluorooctane-1-sulfonic acid [PMID 27153767]; perfluorooctanoic acid [PMID 26879310]; ribonucleotide; sodium arsenite [PMID 30528433].